# CATSPER4
Organism: Homo sapiens
Identifier: Q7RTX7
Protein name: Cation channel sperm-associated protein 4

Regulation collected from pathway and interaction resources:
- 5994 acts on CATSPER4 [Guide2Pharma; PMID 21412338, 21412339]
- 5280360 acts on CATSPER4 [Guide2Pharma; PMID 21412339]
- 5280723 acts on CATSPER4 [Guide2Pharma; PMID 21412339]
- 5280939 acts on CATSPER4 [Guide2Pharma; PMID 21412339]

Intercellular roles and location: cell surface ligand, intracellular, ion channel, peripheral, receptor, transmembrane, transporter